dag1 (ZFIN:ZDB-GENE-021223-1)
Organism: Danio rerio
Type: Gene Ontology causal activity model

Annotated activities:
- dag1 has laminin binding [direct assay: PMID 18477595]
- dag1 acts causally upstream of or within skeletal muscle tissue development [genetic interaction: PMID 23109907]
- dag1 acts causally upstream of or within muscle cell development [mutant phenotype: PMID 21926082]
- dag1 acts causally upstream of or within skeletal muscle fiber development [mutant phenotype: PMID 21296866]
- dag1 acts causally upstream of or within muscle attachment [genetic interaction: PMID 18436206]
- dag1 acts causally upstream of or within T-tubule organization [mutant phenotype: PMID 21296866]
- dag1 acts causally upstream of or within receptor clustering [genetic interaction: PMID 17284594]
- dag1 acts causally upstream of or within somatic muscle development [mutant phenotype: PMID 24378748]
Other statements:
- dag1 (located in sarcolemma) [direct assay: PMID 12659844]
- dag1 (part of dystrophin-associated glycoprotein complex) [author statement without traceable support: PMID 15013756]